Automatic matches of the figure's words to Homo sapiens gene names (unchecked): HAS3, NID1, TXNIP, ATF3, VEGFA, DKK3, POSTN, ZEB1, MAP3K8, OGT, BDNF, CDH11, SULF1, PAPPA, MMP3, VAV3
Automatic matches of the figure's words to Mus musculus gene names (unchecked): Has3, Nid1, Txnip, Atf3, Vegfa, Dkk3, Postn, Zeb1, Map3k8, Ogt, Bdnf, Cdh11, Sulf1, Pappa, Mmp3, Vav3

Caption: Pathways modified in OCC upon MSC contact related to adherence, migration, and invasion. A. Ingenuity Pathway Analysis obtained from OVCAR3-eGFP following MSC contact. B. Ingenuity Pathway Analysis obtained from SKOV3-eGFP following MSC contact.
Paper: Mesenchymal cell interaction with ovarian cancer cells induces a background dependent pro-metastatic transcriptomic profile. Raphael Lis, et al. J Transl Med. 2014;12:59-59. PMC4132214, F2
Pathway figure: Pathways modified in OCC upon MSC contact related to adherence, migration, and invasion
